Pathway: L-lysine biosynthesis via DAP pathway
Organism: Francisella tularensis subsp. holarctica (strain LVS)

Class: Amino-acid biosynthesis

Sub-pathway: L-lysine from DL-2,6-diaminopimelate
Step 1 of 1: Diaminopimelate decarboxylase, gene lysA (FTL_0272), UniProt Q2A5D5, EC 4.1.1.20
  meso-2,6-diaminopimelate + H(+) = L-lysine + CO2 [RHEA:15101]
  Cofactors: pyridoxal 5'-phosphate
  Function: Specifically catalyzes the decarboxylation of meso-diaminopimelate (meso-DAP) to L-lysine.
  Evidence for the pathway: by sequence model
